# H2AZ2
Type: protein
Organism: Homo sapiens
Identifier: Q71UI9
Protein name: Histone H2A.V

Curated causal relations that act on it:
DZIP3 (E3 ubiquitin-protein ligase DZIP3) up-regulates the activity of H2AZ2 by monoubiquitination at Lys121 (IHKSLIGkKGQQKTA).
  Evidence (PMID 18206970; Homo sapiens): 2A-HUB catalyzes monoubiquitination of H2A at lysine 119, functioning as a combinatoric component of the repression machinery required for specific gene regulation programs. Thus, 2A-HUB mediates a selective repression of a specific set of chemokine genes in macrophages, critically modulating migratory responses to TLR activation. H2A monoubiquitination acts to prevent FACT recruitment at the transcriptional promoter region, blocking RNA polymerase II release at the early stage of elongation.

SLBP (Histone RNA hairpin-binding protein) increases the expression of H2AZ2 by translation regulation.
  Evidence (PMID 19155325; Homo sapiens, U2-OS cell): Synthesis of mature histone mRNA requires only a single processing reaction: an endonucleolytic cleavage between a conserved stem-loop and a purine-rich downstream element to form the 3' end. The stem-loop binding protein (SLBP) is required for processing, and following processing, histone mRNA is transported to the cytoplasm, where SLBP participates in translation of the histone mRNA We used radiolabeled probes generated by PCR targeting the open reading frame (ORF) to detect histones H2A, H2B, H3, H4, and H1 and used 7SK snRNA as a loading control (Fig. 2A). The abundance of histone H2A, H2B, H3, and H4 mRNAs is reduced to 37% to 70% of control levels in the SLBP knockdown cells when compared to the C2 control.